Cfh Cfi PMID:18202746
GO-CAM causal activity model. Organism: Mus musculus.
Gene products: Cfb, Cfh, Cfi

Activities:
1. activity of Cfi [PMID 18202746]
   part of: complement activation [PMID 18202746]

2. activity of Cfi [PMID 18202746]
   is causally upstream of or within glomerulus development [PMID 18202746]

3. activity of Cfh [PMID 18202746]
   is causally upstream of or within glomerulus development [PMID 18202746]

4. activity of Cfi [PMID 18202746]
   is causally upstream of or within step 5 (gene expression) [PMID 18202746]

5. gene expression
   input: Cfh [PMID 18202746]; Cfb [PMID 18202746]